2-methyl-cis-dienelactone (cpd22758) in ModelSEED biochemistry

formula C7H5O4, charge -1, mass 154.0; SMILES CC1=C/C(=C\C(=O)[O-])OC1=O; InChIKey HXXINAAENBITMD-HWKANZROSA-M

MetaCyc CPD-10651

Formed in:
- 4-chloro-2-methyl-cis,cis-muconate <=> Cl- + 2-methyl-cis-dienelactone (rxn25922)
- 3-chloro-5-methyl-muconolactone <=> H+ + Cl- + 2-methyl-cis-dienelactone (rxn45234)